The Insulin Secretion Regulator TMEM59 (TMEM59) Family (TC 8.A.84)
============================================================

Transporter Classification Database family. Class 8: Accessory Factors Involved in Transport; subclass 8.A: Auxiliary transport proteins.

Glucose-stimulated insulin secretion (GSIS) in pancreatic beta cells is regulated by several proteins including Tmem59l (Transmembrane protein 59 like), Scgn (Secretagogin), Gucy2c (Guanylate cyclase 2c), Slc29a4 (Solute carrier family 29, member 4), Cdhr1 (Cadherin-related family member 1) and Celsr2 (Cadherin EGF LAG seven-pass G-type receptor 2). These genes were knocked down in MIN6c4 cells, and the effects on insulin expression and secretion were analyzed. Suppression of Tmem59l, Scgn, and Gucy2c expression resulted in significantly decreased glucose- and/or KCl-stimulated insulin secretion, while the suppression of Slc29a4 expression resulted in increased insulin secretion. Tmem59l overexpression rescued the phenotype of the Tmem59l knockdown cells, and immunostaining analysis indicated that the TMEM59L protein colocalized with insulin and GM130, a Golgi complex marker. Thus, Tmem59l, Scgn, Gucy2c, and Slc29a4 may regulate GSIS.